Palmitoyl-CoA + Acceptor <=> trans-Hexadec-2-enoyl-CoA + Reduced acceptor
KEGG reaction R01282

Equation
Palmitoyl-CoA + Acceptor <=> trans-Hexadec-2-enoyl-CoA + Reduced acceptor

Compounds
Acceptor (C00028)
Reduced acceptor (C00030)
Palmitoyl-CoA (C00154, C37H66N7O17P3S)
trans-Hexadec-2-enoyl-CoA (C05272, C37H64N7O17P3S)

Substrate-product pairs
Palmitoyl-CoA / trans-Hexadec-2-enoyl-CoA (RC00052)

Comment
incomplete reaction
